MNXR157159: Exchange reaction for Torasemide-M5 in hepatic vein

Reaction: torasemide carboxylic acid (MNXM744922) [side 1] = torasemide carboxylic acid (MNXM744922) [side 2]
Mass and charge balanced. Transport between compartments.

The same reaction in each source database:
- BiGG EX_tmdm5_e (Exchange reaction for Torasemide-M5 in hepatic vein): Torasemide-M5 [model boundary] = Torasemide-M5 [extracellular]
- BiGG TMDM5itr: Torasemide-M5 [endoplasmic reticulum] = Torasemide-M5 [cytosol]
